# Ioxaglic acid (JAN/USP/INN)
KEGG drug D01761
Also called: Hexabrix 320 (TN)

Properties
  Formula: C24H21I6N5O8
  Exact mass: 1268.5658
  Mol weight: 1268.88

Efficacy
  Diagnostic aid (radiopaque medium)

Interactions
  Drug interaction

Classification
  Anatomical Therapeutic Chemical (ATC) classification > V VARIOUS > V08 CONTRAST MEDIA > V08A X-RAY CONTRAST MEDIA, IODINATED > V08AB Watersoluble, nephrotropic, low osmolar X-ray contrast media > V08AB03 Ioxaglic acid

Comment
  ATC code: V08AB03
  Chemical structure group: DG01179

Cross-references
  CAS: 59017-64-0
  PubChem: 7848824
  ChEBI: 31718
  LigandBox: D01761
  NIKKAJI: J11.163E
